The Selenoprotein P Receptor (SelP-Receptor) Family (TC 9.B.87) (part 1 of 2)

Transporter Classification Database family. Class 9: Incompletely Characterized Transport Systems; subclass 9.B: Putative transport proteins. Superfamily: Receptor Ankyrin Repeat Domain-containing (Ank) Superfamily. 61 transport systems.

9.B.87.1.1  Low density lipoprotein receptor-related protein 2 precursor (Megalin - 4660aas; glycoprotein 330) [required for SelP uptake in kidney]. May take up cadmium-metallothionein complexes via receptor-mediated endocytosis (Thévenod, 2010). Aminoglycosides (AGs) can cause deafness through the irreversible loss of cochlear sensory hair cells (HCs). Systemically administered Texas Red-labeled gentamicin (GTTR) enters the cochlea via the stria vascularis and then HCs selectively. GTTR uptake into HCs was completely abolished in transmembrane channel-like protein 1 (TMC1) knockout mice, indicating mechanotransducer channel-dependent AG uptake. Blockage of megalin, the candidate AG transporter in the stria vascularis, by binding competitor cilastatin prevented GTTR accumulation in HCs. Furthermore, cilastatin treatment markedly reduced AG-induced HC degeneration and hearing loss in vivo (Kim and Ricci 2022). Megalin is responsible for protein reabsorption in the kidney; it is an endocytic receptor for uptake of the Prorenin Receptor and an accessory protein for the V-type ATPase. V-ATPase units differentially affect megalin-mediated reabsorption of prorenin, thereby offering novel pharmacological targets to not only affect renal renin-angiotensin system activity, but also to treat renal diseases that are associated with disturbed protein reabsorption, like Dent's disease (Wang et al. 2025).
Example: Megalin of Mus musculus (A2ARV4) [Animals]
Substrates: protein
Protein: Lrp2 (A2ARV4) - Low-density lipoprotein receptor-related protein 2 - Mus musculus (Mouse) - 2 TMS - Membrane / Single-pass type I membrane protein
PMIDs: 19468303, 16141072, 10766831, 17203969, 19349973
Pfam: PF07645, PF00057, PF00058

9.B.87.1.2  The EGF-like domain-containing protein of 1918 aas.
Example: EGF-like domain protein of Dictyostelium discoideum [Slime molds]
Protein: DDB_G0274177 (Q86AS3) - EGF-like domain-containing protein - Dictyostelium discoideum (Slime mold) - 2 TMS

9.B.87.1.3  Uncharacterized protein of 270 aas.
Example: UP of Chlorella variabilis (Green alga) [Algae]
Protein: CHLNCDRAFT_135934 (E1ZJE6) - Putative uncharacterized protein - Chlorella variabilis (Green alga) - 1 TMS

9.B.87.1.4  Viruses
Example: EGF-like protein of Variola (smallpox) virus
Protein: Q0NGD8 - Secreted epidermal growth factor-like protein - Variola virus (isolate Human/Japan/Yamada MS-2(A)/1946) (VARV) - 2 TMS

9.B.87.1.5  Uncharacterized protein of 3499 aas and 2 TMSs.
Example: UP of Tetraodon nigroviridis [Animals]
Protein: Q4RSA9 - Chromosome 13 SCAF15000, whole genome shotgun sequence. - Tetraodon nigroviridis (Spotted green pufferfish) - 2 TMS

9.B.87.1.6  Uncharacterized protein of 628 aas and 2 TMSs
Example: UP of Picea sitchensis [Plants]
Protein: B8LPX7 - Putative uncharacterized protein - Picea sitchensis (Sitka spruce) - 2 TMS

9.B.87.1.7  Vacuolar sorting receptor protein homologue (VSRs) of 631 aas and 2 TMSs. The seven rice vacuolar sorting receptors localize to prevacuolar compartments (Yang and Jiang 2023). VSRs mediate protein trafficking from the Golgi apparatus to the vacuole via the intermediate membrane-bound prevacuolar compartment (PVC)/multivesicular body (MVB) (Yang and Jiang 2023).
Example: Vacuolar sorting receptor of Oryza sativa [Plants]
Protein: Q339K4 - Os10g0346600 protein - Oryza sativa subsp. japonica (Rice) - 2 TMS

9.B.87.1.8  Integrin β-1 (ITGB1, FNRB, MDF2, MSK12) of 798 aas and 2 TMSs, N- and C-termini, is a collagen receptor. Inhibition of endothelial cell migration by thrombospondin-1 type-1 repeats is mediated by beta1 integrins (Short et al. 2005). Integrin beta1 interacts with integrins α1 - 11 to form receptors for fibronectin, laminin, several bacteria and viruses and many other extracellular proteins, and it facilitates sperm-egg fusion (Paul et al. 2015). It forms a tight complex with CD98hc (TC# 8.A.9.2.2) and TrpV4 (TC# 1.A.4.2.5) in focal adhesions where mechanochemical conversion takes place. CD98hc knock down inhibits TRPV4-mediated calcium influx induced by mechanical forces, but not by chemical activators, thus confirming the mechanospecificity of this signaling response. Molecular analysis revealed that forces applied to beta1 integrin must be transmitted from its cytoplasmic C-terminus via the CD98hc cytoplasmic tail to the ankyrin repeat domain of TRPV4 in order to produce ultra-rapid, force-induced, channel activation within the focal adhesion (Potla et al. 2020). A 3-d cryoEM strcuture is available (Cai et al. 2022).
Example: ITGB1 of Homo sapiens [Animals]
Protein: ITGB1 (P05556) - Integrin beta-1 - Homo sapiens (Human) - 1 TMS - Cell membrane
Structures: 3G9W, 3T9K, 3VI3, 3VI4, 4DX9, 4WJK, 4WK0, 4WK2, 4WK4

9.B.87.1.9  Low density lipoprotein receptor, Apolipoprotein E receptor 2 (ApoER2; 996aas) [required for SelP uptake in brain and testis, but not kidney]. It is homologous to the T-cell receptor, teneurin or TCR or TEN4, of 2769 aas and one TCS at residue ~350. A cryoEM structure of teneurin is available (Cai et al. 2022).
Example: ApoER2 of Mus musculus (Q924X6) [Animals]
Protein: Lrp8 (Q924X6) - Low-density lipoprotein receptor-related protein 8 - Mus musculus (Mouse) - 1 TMS - Cell membrane / Single-pass type I membrane protein
PMIDs: 9685741, 11294845, 12169628, 12871934, 12426372, 12695510, 10380922, 10827199, 12899622
Pfam: PF07645, PF00057, PF00058

9.B.87.1.10  Lipophorin receptor of 881 aas, LpR2 (Tufail and Takeda 2009).
Example: LpR2 of Bombyx mori [Animals (Insects)]
Protein: Q2PGW1 - Lipophorin receptor - Bombyx mori (Silk moth) - 2 TMS

9.B.87.1.11  Crumbs, Crb of 2146 aas and 2 TMSs at the N- and C-termini. Plays a central role in cell polarity establishment. Participates in the assembly, positioning and maintenance of adherens junctions via its interaction with the SAC complex. Controls the coalescence of the spots of zonula adherens (ZA) into a adhesive ring around the cells (Tepass et al. 1990). Crb is an evolutionarily conserved transmembrane protein localised to the apical membrane of epithelial cells. Loss or mislocalisation of Crb is associated with disruption of apicobasal cell polarity. crb mRNA is apically enriched in epithelial cells, and, it accumulates in the oocyte of developing egg chambers (Bhagavatula and Knust 2021).
Example: Crumbs of Drosophila melanogaster
Protein: crb (P10040) - Protein crumbs - Drosophila melanogaster (Fruit fly) - 2 TMS - Apical cell membrane / Single-pass type I membrane protein
Structures: 4WSI, 4YL8

9.B.87.1.12  Neurogenic locus Notch homolog protein 1, NOTCH of 2,555 aas and 2 TMSs, one N-terminal and one nearer the C-terminus. Functions as a receptor for membrane-bound ligands Jagged1, Jagged2 and Delta1 to regulate cell-fate determination. Upon ligand activation through the released notch intracellular domain (NICD), it forms a transcriptional activator complex with RBPJ/RBPSUH and activates genes of the enhancer of split locus. It affects the implementation of differentiation, proliferation and apoptotic programs (Brütsch et al. 2010). NOTCH is a schizophrenia gene (Sundararajan et al. 2018). The NOTCH1 signalling pathway regulates vascular barrier function, driving assembly of adherens junction and vascular barrier functions (Polacheck et al. 2017). Xylosyl extensions of O-glucose glycans on the extracellular domain of NOTCH1 and NOTCH2 regulates Notch cell surface trafficking (Urata et al. 2020).
Example: Notch of Homo sapiens
Protein: NOTCH1 (P46531) - Neurogenic locus notch homolog protein 1 - Homo sapiens (Human) - 1 TMS - Nucleus
Structures: 1PB5, 1TOZ, 1YYH, 2F8X, 2F8Y, 2HE0, 2VJ3, 3ETO, 3I08, 3L95, 3NBN, 3V79, 4CUD, 4CUE, 4CUF, 4D0E, 4D0F, 5FM9, 5FMA, 5KZO, 5L0R, 5UB5, 6IDF, 6PY8

9.B.87.1.13  The BP80 vacuolar sorting receptor of 623 aas and two (N- and C-terminal) TMSs (daSilva et al. 2006). BP80 is a vacuolar sorting receptor for soluble proteins and has a cytosolic domain essential for its intracellular trafficking between the trans-Golgi network and the prevacuole (Saint-Jean et al. 2010).
Example: BP80 of Arabidopsis thaliana (Mouse-ear cress)
Protein: VSR1 (P93026) - Vacuolar-sorting receptor 1 - Arabidopsis thaliana (Mouse-ear cress) - 1 TMS - Membrane / Single-pass type I membrane protein
Structures: 4TJV, 4TJX

9.B.87.1.14  Low-density lipoprotein receptor-related protein 2, LRP2, of 4630 aas and 1 TMS. Also called the multiligand endocytic receptor. Acts together with CUBN to mediate endocytosis of high-density lipoproteins and is responsible for receptor-mediated uptake of polybasic drugs such as aprotinin, aminoglycosides and polymyxin B. In the kidney, it mediates the tubular uptake and clearance of leptin, and transports leptin across the blood-brain barrier through endocytosis at the choroid plexus epithelium. Endocytosis of leptin in neuronal cells is required for hypothalamic leptin signaling and leptin-mediated regulation of feeding and body weight. It also mediates endocytosis and subsequent lysosomal degradation of CST3 in kidney proximal tubule cells, and catalyzes renal uptake of 25-hydroxyvitamin D3 in complex with the vitamin D3 transporter GC/DBP. It is also involved in the renal uptake of metallothionein-bound heavy metals (Klassen et al. 2004). Together with CUBN, it mediates renal reabsorption of myoglobin as well as renal uptake and subsequent lysosomal degradation of APOM while playing a role in kidney selenium homeostasis by facilitating renal endocytosis of selenoprotein SEPP1. It similarly mediates renal uptake of the antiapoptotic protein BIRC5/survivin which may be important for functional integrity of the kidney (Jobst-Schwan et al. 2013).
Example: LRP2 of Homo sapiens
Protein: LRP2 (P98164) - Low-density lipoprotein receptor-related protein 2 - Homo sapiens (Human) - 1 TMS - Apical cell membrane / Single-pass type I membrane protein
Structures: 2M0P

9.B.87.1.15  CFEM domain containing protein of 464 aas and possibly 2 TMSs, N- and C-terminal.
Example: CFEM containing protein of Beauveria bassiana (White muscardine disease fungus) (Tritirachium shiotae)
Protein: J4UHQ3 - CFEM domain-containing protein - Beauveria bassiana (strain ARSEF 2860) (White muscardine disease fungus)

9.B.87.1.16  Pro-low-density lipoprotein receptor-related protein 1, pro-LRP1, of 4544 aas and 2 TMSs, one at the N-terminus, and one near the C-terminus. It is an endocytic receptor involved in endocytosis, in phagocytosis of apoptotic cells, in early embryonic development, and in cellular lipid homeostasis. It may modulate cellular events, such as APP metabolism, kinase-dependent intracellular signaling, neuronal calcium signaling as well as neurotransmission (May et al. 2002, Kinoshita et al. 2003, May and Herz 2003). It acts as an alpha-2-macroglobulin receptor (Klar et al. 2015).and serves as a receptor for Pseudomonas aeruginosa exotoxin A (Kounnas et al. 1992). It modulates APP transport and processing (Eggert et al. 2018). In astrocytes it modifies neuronal network activity of tripartite synapse (Romeo et al. 2020). Lipoprotein receptor-related protein 1 (LRP1) plays a role in cerebral amyloid β-protein (Aβ) efflux across the blood-brain barrier as well as cognitive dysfunction in diabetes mellitus (P et al. 2022). LRP1 in the glial lineage modulates neuronal excitability (Faissner 2023).
Example: pro-LRP1 of Homo sapiens
Protein: LRP1 (Q07954) - Prolow-density lipoprotein receptor-related protein 1 - Homo sapiens (Human) - 1 TMS - Cytoplasm
Structures: 1CR8, 1D2L, 1J8E, 2FYJ, 2FYL, 2KNX, 2KNY

9.B.87.1.17  Sortilin-related protein, SorL1 or SorLA, of 2214 aas and 2 TMSs, N- and C-terminal. It is a multifunctional endocytic receptor, that may be implicated in the uptake of lipoproteins and of proteases. It also binds LDL, the major cholesterol-carrying lipoprotein of plasma, and transports it into cells by endocytosis (Andersen et al. 2005). This protein contains a large domain that is homologous to several proteins in TC family 9.A.63. Al-Akhrass et al. 2021 investigated a bidirectional relationship between HER2-HER3 signaling and SorLA. They showed that heregulin-mediated signaling supports SorLA transcription downstream of the mitogen-activated protein kinase pathway, and that SorLA interacts directly with HER3, forming a trimeric complex with HER2 and HER3 to attenuate lysosomal degradation of the dimer in a Ras-related protein Rab4-dependent manner. In line with a role for SorLA in supporting the stability of the HER2 and HER3 receptors, loss of SorLA compromised heregulin-induced cell proliferation (Al-Akhrass et al. 2021). NMR resonance assignments of the transmembrane domain of LR11/SorLA in E. coli membranes has been reported (Ding et al. 2020). Sorl1 is the Alzheimer's disease pathogenic receptor protein, a regulator of endosomal traffic and recycling in human neurons (Mishra et al. 2022). Dimerization of SORLA regulates its association with retromer (Jensen et al. 2023).
Example: SorLA of Homo sapiens
Protein: SORL1 (Q92673) - Sortilin-related receptor - Homo sapiens (Human) - 2 TMS - Membrane / Single-pass type I membrane protein
Structures: 2DM4, 3G2S, 3G2T, 3WSX, 3WSY, 3WSZ

9.B.87.1.18  SPO-spondin of 5150 aas. It is involved in the modulation of neuronal aggregation and may be involved in developmental events during the formation of the central nervous system.
Example: SPO-spondin of Homo sapiens
Protein: SSPOP (A2VEC9) - SCO-spondin - Homo sapiens (Human) - Secreted

9.B.87.1.19  Teneurin-1(TENM1, Tnm1, Odz1) of 2725 aas and 1 TMS near but not at the N-terminus. Possibly additional TMSs are present C-terminal to this one, but this is speculative. It is involved in neural development, regulating the establishment of proper connectivity within the nervous system, and may function as a cellular signal transducer (Silva et al. 2011). The teneurin C-terminal associated peptide, TCAP, possesses independent intracellular calcium regulating action (Hogg et al. 2022). It may be an antagonist of corticotropin-releasing factor (CRF).
Example: TENM1 of Homo sapiens
Protein: TENM1 (Q9UKZ4) - Teneurin-1 - Homo sapiens (Human) - 1 TMS - Nucleus

9.B.87.1.20  Tenurin-2 (TENM2, Tnm2, Odz2, latrophilin, LPH1) of 2774 aas and 1 TMS near but not at the N-terminus. Possibly additional TMSs are present C-terminal to this one, but this is speculative. It is involved in neural development, regulating the establishment of proper connectivity within the nervous system, and may function as a cellular signal transducer (Silva et al. 2011). The carboxy-terminal peptide regions of the teneurins plays a role in neuronal function and behavior in mammals (Hogg et al. 2019). LPH1 is presynaptic, whereas Lasso, its high affinity ligand, is postsynaptic. A C-terminal fragment of Lasso interacts with LPH1 and induces Ca2+ signals in presynaptic boutons of hippocampal neurons and in neuroblastoma cells expressing LPH1. Thus, LPH1 and Lasso form transsynaptic complexes capable of inducing presynaptic Ca2+ signals, which affect synaptic functions (Silva et al. 2011).
Example: Tenurin-2 of Homo sapiens
Protein: TENM2 (Q9NT68) - Teneurin-2 - Homo sapiens (Human) - 1 TMS - Nucleus
Structures: 6CMX, 6VHH

9.B.87.1.21  Low-density lipoprotein receptor-related-protein 13, Lrp13, of 1355 aas (Gao et al. 2020).
Example: Lrp13 of Danio rerio (Zebrafish) (Brachydanio rerio)
Protein: A2ARH3 - Low-density lipoprotein receptor-related-protein 13 - Danio rerio (Zebrafish) - 1 TMS

9.B.87.1.22  Scavenger receptor/homing receptor stabilin-1 (FEEL-1/CLEVER-1) of 2570 aas and at least 3 TMSs, one N-terminal, and two C-terminal (Adachi and Tsujimoto 2002). It acts as a scavenger receptor for acetylated low density lipoprotein and binds to both Gram-positive and Gram-negative bacteria, possibly playing a role in defense against bacterial infection (Prevo et al. 2004). When inhibited in endothelial tube formation assays, there is a marked decrease in cell-cell interactions, suggesting a role in angiogenesis. It is also involved in the delivery of newly synthesized CHID1/SI-CLP from the biosynthetic compartment to the endosomal/lysosomal system (Kzhyshkowska et al. 2006).
Example: Stabilin-1 of Homo sapiens (Human)
Protein: STAB1 (Q9NY15) - Stabilin-1 - Homo sapiens (Human) - 3 TMS - Membrane / Single-pass type I membrane protein

9.B.87.1.23  Flagellar pocket receptor, cysteine-rich, acidic integral membrane protein, CRAM, of 945 aas with 1 C-terminal TMS and many repeat sequences. It may function as cell surface receptor involved in receptor-mediated endocytosis. Clathrin-dependent targeting is responsible for its localization to the flagellar pocket of the procyclic-form of Trypanosoma brucei (Hung et al. 2004).
Example: CRAM of Trypanosoma brucei.
Protein: CRAM (Q03650) - Cysteine-rich, acidic integral membrane protein - Trypanosoma brucei brucei - 1 TMS - Flagellar pocket

9.B.87.1.24  Low-density lipoprotein receptor-related protein 4, LRP4, of 1905 aas and 2 TMSs, one N-terminal and one C-terminal. It plays a key role in the formation and the maintenance of the neuromuscular junction (NMJ), the synapse between motor neuron and skeletal muscle. It directly binds AGRIN and recruits it to the MUSK signaling complex to mediates the AGRIN-induced phosphorylation of MUSK, the kinase of the complex. The activation of MUSK in myotubes induces the formation of NMJ by regulating different processes including the transcription of specific genes and the clustering of AChR in the postsynaptic membrane. More generally, has been proposed to function as a cell surface endocytic receptor, binding and internalizing extracellular ligands for degradation by lysosomes (Leupin et al. 2011; Nishimune and Shigemoto 2018).
Example: LRP4 of Homo sapiens
Protein: LRP4 (O75096) - Low-density lipoprotein receptor-related protein 4 - Homo sapiens (Human) - 1 TMS - Cell membrane / Single-pass type I membrane protein

9.B.87.1.25  Integrin beta-like protein 1, ITGBL1, OSCP, TIED of 404 aas and 1 or 2 N-terminal TMSs. It forms a complex with K+ channel Kv11.1 (TC#1.A.1.20.1) and NHE1 (TC# 2.A.36.1.13) (Iorio et al. 2020)
Example: β-Integrin-like protein 1, ITGBL1 of Homo sapiens
Protein: ITGBL1 (O95965) - Integrin beta-like protein 1 - Homo sapiens (Human) - 1 TMS - Secreted

9.B.87.1.26  Lymphatic vessel endothelial hyaluronic acid receptor 1, LYVE1, of 322 aas and 1 TMS. It is a ligand-specific transporter trafficking between intracellular organelles (TGN) and the plasma membrane. It plays a role in autocrine regulation of cell growth, mediated by growth regulators containing cell surface retention sequence binding (CRS) and may act as a hyaluronan (HA) transporter, mediating either its uptake for catabolism within lymphatic endothelial cells or its transport into the lumen of afferent lymphatic vessels for subsequent re-uptake and degradation in lymph nodes (Banerji et al. 1999). Ectodomain shedding of lymphatic vessel LYVE-1 is induced by vascular endothelial growth factor A (VEGF-A) (Nishida-Fukuda et al. 2016).
Example: LYVE1 of Homo sapiens
Substrates: hyaluronic acid
Protein: LYVE1 (Q9Y5Y7) - Lymphatic vessel endothelial hyaluronic acid receptor 1 - Homo sapiens (Human) - 1 TMS - Membrane / Single-pass type I membrane protein

9.B.87.1.27  Kelch repeat protein; EGF-like protein of 565 aas with 3 N-terminal TMSs. The encoding gene is adjacent to that encoding the membrane component of an ABC transporter, 3.A.1.207.2.
Example: Kelch-repeat protein of Tetrahymena thermophila
Protein: TTHERM_00197770 (Q22NS2) - Kelch repeat protein - Tetrahymena thermophila (strain SB210) - 3 TMS

9.B.87.1.28  Sea urchin fibropellin, EGF1 or UegF, of 1064 aas and one N-terminal TMS. It forms the apical lamina, a component of the extracellular matrix. Cell-cell interactions are primarily mediated by secreted and transmembrane proteins such as EGF1, which play essential roles in the neuronal circuit formation (Michishita et al. 2004).
Example: EGF1 of Strongylocentrotus purpuratus (Purple sea urchin)
Protein: EGF1 (P10079) - Fibropellin-1 - Strongylocentrotus purpuratus (Purple sea urchin) - Secreted

9.B.87.1.29  Crumbs homolog 1, Crb1, of 1406 aas and 2 TMSs, N- and C-terminal. It plays a role in photoreceptor morphogenesis in the retina and may maintain cell polarization and adhesion. Mutations in the crb1 gene are responsible for several retinopathies that are diverse in severity and phenotype (Ray et al. 2019).
Example: Crb1 of Homo sapiens
Protein: CRB1 (P82279) - Protein crumbs homolog 1 - Homo sapiens (Human) - 2 TMS - Secreted